Pathway figure: Overview of AtWRKY33 interactions during biotic stress responses
Paper: Transcription Factor Functional Protein-Protein Interactions in Plant Defense Responses. Murilo S. Alves, et al. Proteomes. 2014 Mar;2(1):85-106. PMC5302731, F6

Caption: Overview of AtWRKY33 interactions during biotic stress responses. During an attack by a necrotrophic pathogen, AtWRKY33 interacts with the proteins SIGMA FACTOR-INTERACTING PROTEIN 1 (SIB1) and SIGMA FACTOR-INTERACTING PROTEIN 2 (SIB2) in the nucleus. These interaction leads to transcription of genes responsive to the pathogen, causing an increased resistance in the plant (in this case against B. cinerea, a necrotrophic fungus). In a second interaction, AtWRKY33 can be phosphorylated by two MITOGEN-ACTIVATED PROTEIN (MAP) kinases, MITOGEN-ACTIVATED PROTEIN KINASE 3 (MPK3) and MPK6. This interaction leads to an increase in the transcription of related genes of camalexin biosynthesis, which is an important pathway utilized by the plant defense against pathogens. Another interaction leads to increased transcription of camalexin related genes. After induction by Pseudomonas syringae or flagellin, the protein MPK4 is activated and phosphorylates its substrate, the MAP KINASE SUBSTRATE1 (MSK1) protein. Phosphorylation of MSK1 releases AtWRKY33 of protein complex allowing the protein to exert its role as a transcriptional activator of plant defense genes. Finally, during attack of fungus B. cinerea, AtWRKY33 interacts with ATG18a in the nucleus. ATG18a is an important protein of the autophagy pathway in Arabidopsis, and its interaction with AtWRKY33 along with the activation of the autophagy pathway is important for signaling the response of plant defense against necrotrophic pathogens.
